SPO16 (SGD:S000001196)
GO-CAM causal activity model. Organism: Saccharomyces cerevisiae S288C.

Annotated activities:
- SPO16 has DNA secondary structure binding [PMID 30566683]
- SPO16 acts in synaptonemal complex assembly [PMID 18297071]
- SPO16 acts occurs in nuclear chromosome [PMID 30566683]
- CPX-5442 acts occurs in nucleus [PMID 39405359]
- SPO16 acts in regulation of reciprocal meiotic recombination [PMID 18297071]
- SPO16 acts in positive regulation of protein sumoylation [PMID 23326245]
- SPO16 acts in ascospore formation [PMID 2188099]